Pathway figure: Human and mouse mutations and the cognitive disorders affecting specific NRC/MASC signaling pathways and other postsynaptic proteins
Paper: The Role of Neuronal Complexes in Human X-Linked Brain Diseases. Frédéric  Laumonnier, et al. Am J Hum Genet. 2007 Feb;80(2):205-220. PMC1785339, F4
Text mining of the figure suggests these Homo sapiens genes: PLP1, ERBB4, GRIA3, CASK, PAK3
Text mining of the figure suggests these Mus musculus genes: Plp1, Erbb4, Gria3, Cask, ras, Pak3

Caption: Human and mouse mutations and the cognitive disorders affecting specific NRC/MASC signaling pathways and other postsynaptic proteins. The NMDA receptor subunits (NR1 and NR2) are linked to MAGUK proteins (SAP102 and PSD-95) that bind SynGAP, which regulates the Ras-ERK-RSK pathway. This pathway regulates transcription (e.g., CREB), cell adhesion (via L1CAM), and AMPA receptors. MAGUKs, including DLG3/SAP102, coordinate the postsynaptic signaling response to NMDA receptor (NR1 and NR2) activation. The MAP kinase pathway is an important limb of this response, leading to changes in transcription factors such as RSK2, which, in turn, send feedback to modify AMPA receptor function and thus produce synaptic plasticity. Note that FMRP, encoded by the FMR1 gene, does not belong to this complex but is involved in the regulation of PSD-95 translation via mGluR activation. Note that the NRC/MASC–associated signaling pathway is involved in MRX as well as MRXS. The molecules are shaded in yellow if there is a known mouse mutation that results in cognitive dysfunction, and red letters indicate if mutation is in a human gene.
